Pathway: L-rhamnose metabolism
Organism: Escherichia coli (strain ATCC 8739 / DSM 1576 / NBRC 3972 / NCIMB 8545 / WDCM 00012 / Crooks)

Class: Carbohydrate metabolism

Member: L-rhamnose mutarotase, gene rhaM (EcolC_4116), UniProt B1IVH7, EC 5.1.3.32
  alpha-L-rhamnose = beta-L-rhamnose [RHEA:25584]
  Location: Cytoplasm
  Function: Involved in the anomeric conversion of L-rhamnose.
  Evidence for the pathway: by sequence model
